RHEA:32803: urea(out) + ATP + H2O = urea(in) + ADP + phosphate + H(+)

Participants:
- urea (outside): CHEBI:16199; formula CH4N2O, charge 0; SMILES NC(N)=O
- ATP [ATP(4−)]: CHEBI:30616; formula C10H12N5O13P3, charge -4; SMILES Nc1ncnc2c1ncn2[C@@H]1O[C@H](COP(=O)([O-])OP(=O)([O-])OP(=O)([O-])[O-])[C@@H](O)[C@H]1O
- H2O [water]: CHEBI:15377; formula H2O, charge 0; SMILES O
- urea (inside): CHEBI:16199; formula CH4N2O, charge 0; SMILES NC(N)=O
- ADP [ADP(3−)]: CHEBI:456216; formula C10H12N5O10P2, charge -3; SMILES Nc1ncnc2c1ncn2[C@@H]1O[C@H](COP(=O)([O-])OP(=O)([O-])[O-])[C@@H](O)[C@H]1O
- phosphate [hydrogenphosphate]: CHEBI:43474; formula HO4P, charge -2; SMILES O=P([O-])([O-])O
- H(+) [hydron]: CHEBI:15378; formula H, charge 1; SMILES [H+]
Reaction SMILES (left to right): NC(N)=O.NC1=NC=NC2=C1N=CN2[C@@H]1O[C@H](COP(=O)([O-])OP(=O)([O-])OP(=O)([O-])[O-])[C@@H](O)[C@H]1O.[H]O[H]>>NC(N)=O.NC1=NC=NC2=C1N=CN2[C@@H]1O[C@H](COP(=O)([O-])OP(=O)([O-])[O-])[C@@H](O)[C@H]1O.O=P([O-])([O-])O.[H+]
Status: approved, transport across a membrane, chemically balanced.
Gene Ontology function: GO:0033221 ATPase-coupled urea transmembrane transporter activity
